PD-L1 expression and PD-1 checkpoint pathway in cancer
KEGG reference pathway map05235
Class: Human Diseases > Cancer: overview

Programmed cell death 1 (PD1) and its ligand (PDL1) are key regulatory physiological immune checkpoints that maintain self-tolerance in the organism by regulating the degree of activation of T and B  cells amongst other immune cell types. In solid tumors, the PD-1/PD-L1 inhibitory pathway can be (mis-)used to silence the immune system by increasing the expression of PD-L1 on the tumor cell surface. Up-regulation of PD-L1 is caused by activation of pro-survival pathways MAPK and PI3K/Akt as well as transcriptional factors HIF-1, STAT3 and NF-kappa B. The MAPK and PI3K signalling pathways are activated by gene mutations and growth factors. PD-L1 on tumor cells may then engage the PD-1 receptors resulting in suppression of T-cell mediated immune response. Therapeutic antibodies blocking the PD-1/PD-L1 pathway by targeting PD-L1 or PD-1 are highly effective in rescuing T cell anti-tumor effector functions.

## Interactions and regulation
- HIF1A induces expression of PDL1.
- EGF activates EGFR.
- EGFR activates HRAS/KRAS/NRAS and PIK3CA_B_D/PIK3R1_2_3.
- PIK3CA_B_D/PIK3R1_2_3 activates Phosphatidylinositol-3,4,5-trisphosphate.
- Phosphatidylinositol-3,4,5-trisphosphate activates AKT.
- AKT activates IKBKA/IKBKB/IKBKG by phosphorylation.
- AKT indirectly activates MTOR.
- MTOR activates RPS6KB by phosphorylation.
- IKBKA/IKBKB/IKBKG phosphorylates NFKBIB/NFKBIA/NFKBIE.
- NFKBIB/NFKBIA/NFKBIE dissociates from NFKB1/RELA.
- NFKB1/RELA induces expression of PDL1.
- HRAS/KRAS/NRAS activates RAF1.
- RAF1 activates MAP2K1/MAP2K2 by phosphorylation.
- MAP2K1/MAP2K2 activates ERK by phosphorylation.
- ERK activates FOS/JUN.
- FOS/JUN induces expression of PDL1.
- EML4/ALK activates HRAS/KRAS/NRAS and PIK3CA_B_D/PIK3R1_2_3.
- PTEN has lost its interaction with Phosphatidylinositol-3,4,5-trisphosphate.
- IFNG activates IFNGR1/IFNGR2.
- IFNGR1/IFNGR2 activates HRAS/KRAS/NRAS, PIK3CA_B_D/PIK3R1_2_3 and JAK1/JAK2.
- JAK1/JAK2 activates STAT1/STAT3 by phosphorylation.
- STAT1/STAT3 induces expression of PDL1.
- TLR2/TLR4/TLR9 activates the complex of MYD88 + TIRAP and the complex of TRIF + TIRP.
- The complex of MYD88 + TIRAP indirectly activates TRAF6.
- TRAF6 indirectly activates MAP2K1/MAP2K2.
- ERK activates NFATC1/NFATC2/NFATC3.
- NFATC1/NFATC2/NFATC3 induces expression of PDL1.
- The complex of TRIF + TIRP indirectly activates IKBKA/IKBKB/IKBKG.
- NFKB1/RELA dissociates from NFKBIB/NFKBIA/NFKBIE.
- PDL1 activates PDCD1.
- PDCD1 binds PTPN6/PTPN11.
- PTPN6/PTPN11 indirectly induces expression of BATF.
- PTPN6/PTPN11 indirectly inhibits CSNK2A/CSNK2B.
- PTPN6/PTPN11 inhibits PRKCQ.
- PTPN6/PTPN11 inhibits PIK3CA_B_D/PIK3R1_2_3, ZAP70 and ERK by dephosphorylation.
- CSNK2A/CSNK2B inhibits PTEN.
- PTEN inhibits Phosphatidylinositol-3,4,5-trisphosphate by dephosphorylation.
- ZAP70 activates LAT by phosphorylation.
- LAT binds PLCG1.
- PLCG1 activates D-myo-Inositol 1,4,5-trisphosphate and Diacylglycerol.
- D-myo-Inositol 1,4,5-trisphosphate indirectly activates Calcium cation.
- Calcium cation activates PPP3C/PPP3R and RASGRP1.
- PPP3C/PPP3R activates NFATC2/NFATC1/NFATC3 by dephosphorylation.
- RASGRP1 activates HRAS/KRAS/NRAS.
- ERK activates FOS/JUN by phosphorylation.
- Diacylglycerol activates RASGRP1.
- AKT activates JUN.
- JUN activates FOS/JUN.
- PRKCQ activates NFKB1/RELA.
- CD4 binds LCK.
- LCK activates ZAP70 by phosphorylation.
- The complex of TRBV + TRAV + CD3Z indirectly activates PIK3CA_B_D/PIK3R1_2_3.
- The complex of TRBV + TRAV + CD3Z activates MAP3K3.
- MAP3K3 activates MAP2K3 and MAP2K6 by phosphorylation.
- MAP2K6 activates P38 by phosphorylation.
- MAP2K3 activates P38 by phosphorylation.
- CD28 activates PIK3CA_B_D/PIK3R1_2_3 and PRKCQ.

## Orthologs on the map
- phosphatidylinositol-4,5-bisphosphate 3-kinase catalytic subunit alpha/beta/delta (PIK3CA_B_D, K00922) [EC 2.7.1.153]: human PIK3CA, PIK3CB, PIK3CD, PIK3CG
- phosphatidylinositol-3,4,5-trisphosphate 3-phosphatase and dual-specificity protein phosphatase PTEN (PTEN, K01110) [EC 3.1.3.16, 3.1.3.48, 3.1.3.67]: human PTEN; budding yeast TEP1
- phosphatidylinositol phospholipase C, gamma-1 (PLCG1, K01116) [EC 3.1.4.11]: human PLCG1
- nuclear factor NF-kappa-B p105 subunit (NFKB1, K02580): human NFKB1
- NF-kappa-B inhibitor beta (NFKBIB, K02581): human NFKBIB
- phosphoinositide-3-kinase regulatory subunit alpha/beta/delta (PIK3R1_2_3, K02649): human P3R3URF-PIK3R3, PIK3R5, PIK3R1, PIK3R2, PIK3R3
- GTPase HRas (HRAS, K02833): human HRAS
- casein kinase II subunit alpha (CSNK2A, K03097) [EC 2.7.11.1]: human CSNK2A1, CSNK2A2, CSNK2A3; budding yeast CKA1, CKA2
- casein kinase II subunit beta (CSNK2B, K03115): human CSNK2B; budding yeast CKB1, CKB2
- TNF receptor-associated factor 6 (TRAF6, K03175) [EC 2.3.2.27]: human TRAF6
- serine/threonine-protein phosphatase 2B catalytic subunit (PPP3C, CNA, K04348) [EC 3.1.3.16]: human PPP3CA, PPP3CB, PPP3CC; budding yeast CNA1, CMP2
- RAS guanyl-releasing protein 1 (RASGRP1, K04350): human RASGRP1
- epidermal growth factor (EGF, K04357): human EGF
- epidermal growth factor receptor (EGFR, ERBB1, K04361) [EC 2.7.10.1]: human EGFR
- RAF proto-oncogene serine/threonine-protein kinase (RAF1, K04366) [EC 2.7.11.1]: human RAF1
- mitogen-activated protein kinase kinase 1 (MAP2K1, MEK1, K04368) [EC 2.7.12.2]: human MAP2K1
- mitogen-activated protein kinase kinase 2 (MAP2K2, MEK2, K04369) [EC 2.7.12.2]: human MAP2K2
- mitogen-activated protein kinase 1/3 (ERK, MAPK1_3, K04371) [EC 2.7.11.24]: human MAPK1, MAPK3; budding yeast FUS3, KSS1
- proto-oncogene protein c-fos (FOS, K04379): human FOS
- mitogen-activated protein kinase kinase kinase 3 (MAP3K3, MEKK3, K04421) [EC 2.7.11.25]: human MAP3K3
- mitogen-activated protein kinase kinase 3 (MAP2K3, MKK3, K04432) [EC 2.7.12.2]: human MAP2K3
- mitogen-activated protein kinase kinase 6 (MAP2K6, MKK6, K04433) [EC 2.7.12.2]: human MAP2K6
- p38 MAP kinase (P38, K04441) [EC 2.7.11.24]: human MAPK14, MAPK11, MAPK13, MAPK12; budding yeast HOG1
- nuclear factor of activated T-cells, cytoplasmic 1 (NFATC1, NFAT2, K04446): human NFAT5, NFATC1, NFATC2, NFATC3, NFATC4
- Janus kinase 2 (JAK2, K04447) [EC 2.7.10.2]: human JAK2
- transcription factor AP-1 (JUN, K04448): human JUN
- RAC serine/threonine-protein kinase (AKT, K04456) [EC 2.7.11.1]: human AKT3, AKT1, AKT2
- inhibitor of nuclear factor kappa-B kinase subunit alpha (IKBKA, IKKA, K04467) [EC 2.7.11.10]: human CHUK
- interferon gamma (IFNG, K04687): human IFNG
- ribosomal protein S6 kinase beta (RPS6KB, K04688) [EC 2.7.11.1]: human RPS6KB1, RPS6KB2
- signal transducer and activator of transcription 3 (STAT3, K04692): human STAT3
- myeloid differentiation primary response protein MyD88 (MYD88, K04729): human MYD88
- NF-kappa-B inhibitor alpha (NFKBIA, K04734): human NFKBIA
- transcription factor p65 (RELA, K04735): human RELA
- anaplastic lymphoma kinase (ALK, CD246, K05119) [EC 2.7.10.1]: human ALK
- interferon gamma receptor 1 (IFNGR1, CD119, K05132): human IFNGR1
- interferon gamma receptor 2 (IFNGR2, K05133): human IFNGR2
- toll-interleukin 1 receptor (TIR) domain-containing adaptor protein (TIRAP, K05403): human TIRAP
- TRIF-related adaptor molecule (TIRP, TRAM, K05409): human TICAM2
- tyrosine-protein phosphatase non-receptor type 6 (PTPN6, SHP1, K05697) [EC 3.1.3.48]: human PTPN6
- toll-like receptor adapter molecule 1 (TRIF, K05842): human TICAM1
- lymphocyte cell-specific protein tyrosine kinase (LCK, K05856) [EC 2.7.10.2]: human LCK
- NF-kappa-B inhibitor epsilon (NFKBIE, K05872): human NFKBIE
- serine/threonine-protein phosphatase 2B regulatory subunit (PPP3R, CNB, K06268): human CHP1, PPP3R1, PPP3R2, CHP2; budding yeast CNB1
- T-cell surface glycoprotein CD3 delta chain (CD3D, K06450): human CD3D
- T-cell surface glycoprotein CD3 epsilon chain (CD3E, K06451): human CD3E
- T-cell surface glycoprotein CD3 gamma chain (CD3G, K06452): human CD3G
- CD3Z antigen, zeta polypeptide (CD3Z, CD247, K06453): human CD247
- T-cell surface glycoprotein CD4 (CD4, K06454): human CD4
- CD28 antigen (CD28, K06470): human CD28
- programmed cell death protein 1 (PDCD1, PD1, K06744): human PDCD1
- programmed cell death 1 ligand 1 (PDL1, CD274, K06745): human CD274
- serine/threonine-protein kinase mTOR (MTOR, FRAP, K07203) [EC 2.7.11.1]: human MTOR; budding yeast TOR1, TOR2
- inhibitor of nuclear factor kappa-B kinase subunit beta (IKBKB, IKKB, K07209) [EC 2.7.11.10]: human IKBKB
- inhibitor of nuclear factor kappa-B kinase subunit gamma (IKBKG, IKKG, K07210): human IKBKG
- tyrosine-protein phosphatase non-receptor type 11 (PTPN11, SHP2, K07293) [EC 3.1.3.48]: human PTPN11
- tyrosine-protein kinase ZAP-70 (ZAP70, K07360) [EC 2.7.10.2]: human ZAP70
- linker for activation of T cells family member 1 (LAT, K07362): human LAT
- GTPase KRas (KRAS, KRAS2, K07827): human KRAS; budding yeast RAS2, RAS1
- GTPase NRas (NRAS, K07828): human NRAS
- hypoxia-inducible factor 1 alpha (HIF1A, K08268): human HIF1A
- ATF-like basic leucine zipper transcriptional factor (BATF, K09034): human BATF, BATF2, BATF3
- toll-like receptor 2 (TLR2, CD282, K10159): human TLR2
- toll-like receptor 4 (TLR4, CD284, K10160): human TLR4
- toll-like receptor 9 (TLR9, CD289, K10161): human TLR9
- T cell receptor alpha chain V region (TRAV, K10784)
- T-cell receptor beta chain V region (TRBV, K10785)
- Janus kinase 1 (JAK1, K11217) [EC 2.7.10.2]: human JAK1
- signal transducer and activator of transcription 1 (STAT1, K11220): human STAT1
- echinoderm microtubule-associated protein-like 4 (EML4, K15420): human EML4
- nuclear factor of activated T-cells, cytoplasmic 2 (NFATC2, NFAT1, K17332): human NFATC2
- nuclear factor of activated T-cells, cytoplasmic 3 (NFATC3, NFAT4, K17333): human NFATC3
- novel protein kinase C theta type (PRKCQ, K18052) [EC 2.7.11.13]: human PRKCQ

## Compounds
- Calcium cation (C00076)
- Diacylglycerol (C00165)
- D-myo-Inositol 1,4,5-trisphosphate (C01245)
- Phosphatidylinositol-3,4,5-trisphosphate (C05981)

## Related pathways
- MAPK signaling pathway (map04010)
- Calcium signaling pathway (map04020)
- HIF-1 signaling pathway (map04066)
- PI3K-Akt signaling pathway (map04151)
- Cell adhesion molecule (CAM) interaction (map04514)
- Toll-like receptor signaling pathway (map04620)
- T cell receptor signaling pathway (map04660)

## References
- Kythreotou A et al. PD-L1. J Clin Pathol 71:189-194 (2018) doi:10.1136/jclinpath-2017-204853
- Zhou TC et al. A review of the PD-1/PD-L1 checkpoint in bladder cancer: From mediator of immune escape to target for treatment. Urol Oncol 35:14-20 (2017) doi:10.1016/j.urolonc.2016.10.004
- Wang Y et al. Regulation of PD-L1: Emerging Routes for Targeting Tumor Immune Evasion. Front Pharmacol 9:536 (2018) doi:10.3389/fphar.2018.00536
- Jiang X et al. Role of the tumor microenvironment in PD-L1/PD-1-mediated tumor immune escape. Mol Cancer 18:10 (2019) doi:10.1186/s12943-018-0928-4
- Bardhan K et al. The PD1:PD-L1/2 Pathway from Discovery to Clinical Implementation. Front Immunol 7:550 (2016) doi:10.3389/fimmu.2016.00550
- Shi Y. Regulatory mechanisms of PD-L1 expression in cancer cells. Cancer Immunol Immunother 67:1481-1489 (2018) doi:10.1007/s00262-018-2226-9
- Zerdes I et al. Genetic, transcriptional and post-translational regulation of the programmed death protein ligand 1 in cancer: biology and clinical correlations. Oncogene 37:4639-4661 (2018) doi:10.1038/s41388-018-0303-3
- Chen J et al. Regulation of PD-L1: a novel role of pro-survival signalling in cancer. Ann Oncol 27:409-16 (2016) doi:10.1093/annonc/mdv615
- Glodde N and Holzel M. RAS and PD-L1: A Masters' Liaison in Cancer Immune Evasion. Immunity 47:1007-1009 (2017) doi:10.1016/j.immuni.2017.12.001
- Ritprajak P and Azuma M. Intrinsic and extrinsic control of expression of the immunoregulatory molecule PD-L1 in epithelial cells and squamous cell carcinoma. Oral Oncol 51:221-8 (2015) doi:10.1016/j.oraloncology.2014.11.014
- Nirschl CJ and Drake CG. Molecular pathways: coexpression of immune checkpoint molecules: signaling pathways and implications for cancer immunotherapy. Clin Cancer Res 19:4917-24 (2013) doi:10.1158/1078-0432.CCR-12-1972
- Saeidi A et al. T-Cell Exhaustion in Chronic Infections: Reversing the State of Exhaustion and Reinvigorating Optimal Protective Immune Responses. Front Immunol 9:2569 (2018) doi:10.3389/fimmu.2018.02569
- Sharpe AH and Pauken KE. The diverse functions of the PD1 inhibitory pathway. Nat Rev Immunol 18:153-167 (2018) doi:10.1038/nri.2017.108
- Boussiotis VA. Molecular and Biochemical Aspects of the PD-1 Checkpoint Pathway. N Engl J Med 375:1767-1778 (2016) doi:10.1056/NEJMra1514296
- Arasanz H et al. PD1 signal transduction pathways in T cells. Oncotarget 8:51936-51945 (2017) doi:10.18632/oncotarget.17232
- Zuazo M et al. Molecular mechanisms of programmed cell death-1 dependent T cell suppression: relevance for immunotherapy. Ann Transl Med 5:385 (2017) doi:10.21037/atm.2017.06.11
- Patsoukis N et al. PD-1 increases PTEN phosphatase activity while decreasing PTEN protein stability by inhibiting casein kinase 2. Mol Cell Biol 33:3091-8 (2013) doi:10.1128/MCB.00319-13
- Chinai JM et al. New immunotherapies targeting the PD-1 pathway. Trends Pharmacol Sci 36:587-95 (2015) doi:10.1016/j.tips.2015.06.005
- Ok CY and Young KH. Targeting the programmed death-1 pathway in lymphoid neoplasms. Cancer Treat Rev 54:99-109 (2017) doi:10.1016/j.ctrv.2017.01.009
- PubMed ids linked to this entry: 23732914, 23868869, 25500094, 26162965, 26681673, 27806234, 27816403, 28018338, 28242522, 28881701, 28990585, 29097600, 29114543, 29262340, 29765155, 29910728, 30120503, 30473697, 30646912
